Glycobiarsol (INN)
KEGG drug D07358
Also called: Milibis (TN)

Properties:
Formula: C8H8AsBiNO6. H
Exact mass: 498.9450
Mol weight: 499.06

Efficacy:
Amebicide, Antiprotozoal

Classification:
Anatomical Therapeutic Chemical (ATC) classification > P ANTIPARASITIC PRODUCTS, INSECTICIDES AND REPELLENTS > P01 ANTIPROTOZOALS > P01A AGENTS AGAINST AMOEBIASIS AND OTHER PROTOZOAL DISEASES > P01AR Arsenic compounds > P01AR03 Glycobiarsol
Antimicrobials > Antiparasitics > Agents against Amebiasis and other antiprotozoals > Arsenic compounds

Comment:
Arsenic compound
ATC code: P01AR03

Cross-references:
CAS: 116-49-4
PubChem: 51091695
NIKKAJI: J9.870A
